Regulator: alpha-D-galactose 1-phosphate
Type: small molecule
Organism: Homo sapiens
Identifier: CHEBI:17973

Targets:
- alpha-D-galactose 1-phosphate (small molecule) up-regulates the activity of UDP-alpha-D-galactose(2-) (small molecule) as its precursor. PMID 2011574